Target: IQCD
Organism: Homo sapiens
Identifier: Q96DY2
Protein name: Dynein regulatory complex subunit 10

Regulation collected from pathway and interaction resources:
- AR (Androgen receptor) regulates transcription of IQCD [HTRIdb; PMID 20610535]

Intercellular roles and location: intracellular, transmembrane